# LiuR regulon

Organism: Pseudomonas aeruginosa PAO1
Source: RegPrecise 3
Regulator type: Transcription factor
Regulation mode: repressor
Size: 7 genes in 2 operons
Method: comparative genomics reconstruction; positions are relative to the first gene's start codon

Regulated operons:
Operon aacS
  Sites: GTTTACCTTTACGTTAAC at -133 (score 5.5); CTTTACGTTAACGTAAAC at -127 (score 6.5)
  aacS (PA2557): Acetoacetyl-CoA synthetase (EC 6.2.1.16)
Operon liuR-liuA-liuB-liuC-liuD-liuE
  Sites: CTTTACGTTAACGTAAAG at -40 (score 6.5); GTTAACGTAAAGGTAAAC at -34 (score 5.5)
  liuR (PA2016): Predicted transcriptional regulator LiuR of leucine degradation pathway, MerR family
  liuA (PA2015): Isovaleryl-CoA dehydrogenase (EC 1.3.99.10)
  liuB (PA2014): Methylcrotonyl-CoA carboxylase carboxyl transferase subunit (EC 6.4.1.4)
  liuC (PA2013): Methylglutaconyl-CoA hydratase (EC 4.2.1.18)
  liuD (PA2012): Methylcrotonyl-CoA carboxylase biotin-containing subunit (EC 6.4.1.4)
  liuE (PA2011): Hydroxymethylglutaryl-CoA lyase (EC 4.1.3.4)

Biological process: Branched-chain amino acid degradation
Regulator family: MerR
Regulator locus tag: PA2016
Regulog: LiuR - Pseudomonadaceae
